Oxidized-Ferroproteins (cpd27743) in ModelSEED biochemistry

formula R, charge 0

MetaCyc Oxidized-Ferroproteins

Formed in:
- O2 + 4 H+ + Reduced-Ferroproteins <=> 2 H2O + Oxidized-Ferroproteins (rxn24210, EC 1.-.-.-)
- O2 + Reduced-Ferroproteins <=> H2O + Oxidized-Ferroproteins (rxn24211, EC 1.-.-.-)
- Oxidized-Ferroproteins [inside] <=> Oxidized-Ferroproteins [outside] (rxn32681)
Consumed in:
- Oxidized-Ferroproteins + Ubiquinols <=> 2 H+ + Reduced-Ferroproteins + Ubiquinones (rxn24208, EC 1.-.-.-)
- ubiquinol(9) + Oxidized-Ferroproteins <=> 2 H+ + Ubiquinone-9 + Reduced-Ferroproteins (rxn37629, EC 1.-.-.-)
- Oxidized-Ferroproteins + ubiquinol(8) <=> 2 H+ + Ubiquinone-8 + Reduced-Ferroproteins (rxn37630, EC 1.-.-.-)
- Ubiquinol-8 + Oxidized-Ferroproteins <=> 2 H+ + Ubiquinone-8 + Reduced-Ferroproteins (rxn37784)
- ubiquinol(10) + Oxidized-Ferroproteins <=> 2 H+ + Ubidecarenone + Reduced-Ferroproteins (rxn39009, EC 1.-.-.-)